TNIP1 (TNFAIP3 interacting protein 1)
Signalling relations curated in SPIKE. Organism: Homo sapiens.

Upstream: NFkB activates (+) TNIP1 by transcription regulation. Based on computational promoter analysis and induction by LPS treatment
Downstream: TNIP1 activates (+) the regulation of IKK by TNFAIP3 by physical interaction, acting on IKBKG [Mauro 2006, PMID 16684768]
Interacts with: RNF11 (IP) [PMID 15231748, 16713569]; TNFAIP3 (IP) [PMID 11389905, 16713569, 20599425]; RBFOX1 (Y2H) [PMID 16713569]; MAPK1 (IP) [PMID 12220502, 16713569]; NFKB1 (IP) [PMID 14743216]; MAGEB18 (Y2H) [PMID 16189514, 17145710]; NFKB2 (Y2H) [PMID 14743216, 17145710]